Isobutyraldehyde oxime (cpd02058) in ModelSEED biochemistry

formula C4H9NO, charge 0, mass 87.0; SMILES CC(C)/C=N/O; InChIKey SYJPAKDNFZLSMV-HWKANZROSA-N

Synonyms: (1E)-N-hydroxy-2-methylpropan-1-imine; (E)-2-methylpropanal-oxime; (E)-2-methylpropionaldehyde oxime; (E)-2-methylpropionaldoxime; (E)-isobutyraldehyde oxime; (E)-isobutyraldoxime; (E)-2-Methylpropanal oxime; (E)-2-methylpropanal oxime

KEGG C03219; MetaCyc 2-METHYLPROPANAL-OXIME; ChEBI 61143

Formed in:
- 2 NADPH + 2 O2 + 2 H+ + L-Valine => 3 H2O + 2 NADP + CO2 + Isobutyraldehyde oxime (rxn14165, EC 1.14.13.118)
- H+ + N,N-dihydroxy-L-valine => H2O + CO2 + Isobutyraldehyde oxime (rxn24040)
- 2 O2 + L-Valine + 2 Reduced flavin <=> 3 H2O + CO2 + 2 H+ + Isobutyraldehyde oxime + 2 Flavin (rxn48125, EC 1.14.14.38)
- 2 O2 + L-Valine + 2 reduced [NADPH--hemoprotein reductase] <=> 3 H2O + CO2 + 2 H+ + Isobutyraldehyde oxime + 2 oxidized [NADPH--hemoprotein reductase] (rxn49832)
Consumed in:
- S-Adenosyl-L-methionine + Isobutyraldehyde oxime <=> S-Adenosyl-homocysteine + H+ + 2-Methylpropanal O-methyloxime (rxn02910, EC 2.1.1.91)
- Isobutyraldehyde oxime <=> (Z)-2-methylpropanal-oxime (rxn24042)
- O2 + Isobutyraldehyde oxime + Reduced flavin <=> 2 H2O + H+ + Acetone cyanhydrin + Flavin (rxn43497, EC 1.14.14.41)
- O2 + Isobutyraldehyde oxime + reduced [NADPH--hemoprotein reductase] <=> 2 H2O + H+ + Acetone cyanhydrin + oxidized [NADPH--hemoprotein reductase] (rxn53227)